MNXR131439: endothelin-converting enzyme 1

Reaction: Peptide + Endothelin-1 = Big endothelin-1 + H2O
Not balanced or not checked.
EC numbers: 3.4.24.71 (endothelin-converting enzyme 1)

The same reaction in each source database:
- SABIO-RK 12680: H2O + Big endothelin-1 = Peptide + Endothelin-1
